MNXR145436: Lipid A:hexadecanoate transferase (n-C16:0) (extracellular membrane)

Reaction: hexadecanoate + alpha-Kdo-(2->4)-alpha-Kdo-(2->6)-lipid A (E. coli) = hepta-acyl lipid A (E. coli) + H2O
Not balanced or not checked.
Compounds:
- hexadecanoate (MNXM108; chebi:7896), C16H31O2, charge -1, SMILES CCCCCCCCCCCCCCCC(=O)[O-]
- alpha-Kdo-(2->4)-alpha-Kdo-(2->6)-lipid A (E. coli) (MNXM730505; chebi:58540), C110H196N2O39P2, charge -6, SMILES CCCCCCCCCCCCCC(=O)O[C@H](CCCCCCCCCCC)CC(=O)O[C@@H]1[C@@H](NC(=O)C[C@@H](CCCCCCCCCCC)OC(=O)CCCCCCCCCCC)[C@H](OC[C@H]2O[C@H](OP(=O)([O-])[O-])[C@H](NC(=O)C[C@H](O)CCCCCCCCCCC)[C@@H](OC(=O)C[C@H](O)CCCCCCCCCCC)[C@@H]2O)O[C@H](CO[C@]2(C(=O)[O-])C[C@@H](O[C@]3(C(=O)[O-])C[C@@H](O)[C@@H](O)[C@@H]([C@H](O)CO)O3)[C@@H](O)[C@@H]([C@H](O)CO)O2)[C@H]1OP(=O)([O-])[O-]
- hepta-acyl lipid A (E. coli) (MNXM737467; chebi:87048), C110H204N2O26P2, charge -4, SMILES CCCCCCCCCCCCCCCC(=O)O[C@H](CCCCCCCCCCC)CC(=O)N[C@H]1[C@@H](OP(=O)([O-])[O-])O[C@H](CO[C@@H]2O[C@H](CO)[C@@H](OP(=O)([O-])[O-])[C@H](OC(=O)C[C@@H](CCCCCCCCCCC)OC(=O)CCCCCCCCCCCCC)[C@H]2NC(=O)C[C@@H](CCCCCCCCCCC)OC(=O)CCCCCCCCCCC)[C@@H](O)[C@@H]1OC(=O)C[C@H](O)CCCCCCCCCCC
- H2O (WATER; mnx:WATER), H2O, charge 0, SMILES [H]O[H]

The same reaction in each source database:
- ModelSEED rxn08790 (Lipid A:hexadecanoate transferase (n-C16:0) (extracellular membrane); LIPAHTex; Lipid A:hexadecanoate transferase (n-C16:0)): 3 H+ + Palmitate + kdo2-lipid a = H2O + hepta-acylated KDO(2)-lipid (A)
